# RTN4RL1
Organism: Homo sapiens
Protein name: Reticulon-4 receptor-like 1

Receptors in cell-cell communication lists:
ADGRB1 (Adhesion G protein-coupled receptor B1): listed by ConnectomeDB2025, ICELLNET v2; Adhesion GPCR; PMID 30477585, 34758294
ADGRB3 (Adhesion G protein-coupled receptor B3): listed by ConnectomeDB2025; inferred from the human pair; PMID 34758294